Proteins that act on one lipid class (a kind of Phosphatidylinositol monophosphate), from SwissLipids.
SMILES: [H][C@@](COC([*])=O)(COP([O-])(=O)O[C@@H]1[C@H](O)[C@H](O)[C@@H](O)[C@H](OP([O-])([O-])=O)[C@H]1O)OC([*])=O

Proteins acting on it or on its members in Homo sapiens (Human): PIP4P1 (Type 1 phosphatidylinositol 4,5-bisphosphate 4-phosphatase), PIP4P2 (Type 2 phosphatidylinositol 4,5-bisphosphate 4-phosphatase), PIP4K2A (Phosphatidylinositol 5-phosphate 4-kinase type-2 alpha)

This is 1,2-diacyl-sn-glycero-3-phospho-1D-myo-inositol-5-phosphate.